Pathway figure: Schematic presentations of reaction pathways and energetic events included in the cross-bridge cycle
Paper: Load-dependent sliding direction change of a myosin head on an actin molecule and its energetic aspects: Energy borrowing model of a cross-bridge cycle. Toshikazu Majima. Biophysics (Nagoya-shi). 2009;5:11-24. PMC5036636, F13
Candidate Homo sapiens genes, from OCR of the figure and alias matching: ACTC1, ACTA2, ACTG1, ACTA1, ACTG2, ACTB

Caption: Schematic presentations of reaction pathways and energetic events included in the cross-bridge cycle. The cross-bridge cycle includes two reaction pathways. Reaction pathway 1 occurs under hydrophobic conditions and reaction pathway 2 occurs under hydrophilic conditions. ‘Gross work on actin molecule’ includes the energy necessary for the generation of M*after and enthalpy production. Pathways 1 and 3 show a schematic illustration of energy balance in the cross-bridge cycle. Pathway 1 includes the generation process of M*after from M*before and the process of enthalpy production. The potential of the reaction product of two pathways at the goal is the same; therefore, the potential difference generated by pathway 2 covers gross work production on the actin molecule in addition to the energy required for the generation of M*after (see text for details).
